boeravinone B
Homo sapiens, Comparative Toxicogenomics Database, MeSH C560379

Effects on cell and tissue processes:
- boeravinone B results in increased cell death, in HeLa Cells (PMID 24882730)
